EC 2.7.2.8: acetylglutamate kinase (BRENDA) (part 3 of 3)
Reaction: ATP + N-acetyl-L-glutamate = ADP + N-acetyl-L-glutamyl 5-phosphate

Protein in Thermotoga maritima: recombinant enzyme [Fernandez-Murga 2004]; argB (Q9X2A4) [Ramon-Maiques 2006, Yang 2017]
Natural substrates and products in Thermotoga maritima: ATP + N-acetyl-L-glutamate -> ADP + N-acetyl-L-glutamyl 5-phosphate [Yang 2017]
Substrates and products in Thermotoga maritima: ATP + N-acetyl-L-glutamate -> ADP + N-acetyl-L-glutamate 5-phosphate [Fernandez-Murga 2004, Ramon-Maiques 2006]
Inhibitors (-) in Thermotoga maritima: L-arginine (pH and temperature dependent, sigmoidal dependence on concentration of arginine, Hill coefficient of 4, 1 mM, 37°C, 95% inhibition) [Fernandez-Murga 2004]; L-arginine methyl ester (1 mM, 80% inhibition) [Fernandez-Murga 2004]; not inhibitory: D-arginine, agmatine, citrulline, L-canavanine, L-lysine, L-ornithine, guanidinium ions, urea at 1 mM, 37°C [Fernandez-Murga 2004]; arginine [Ramon-Maiques 2006]; L-arginine [Yang 2017]
Specific activity in Thermotoga maritima: 45 µmol/min/mg (37°C, pH 7.5) [Fernandez-Murga 2004]; 677 µmol/min/mg (80°C, pH 7.5) [Fernandez-Murga 2004]
Subunits in Thermotoga maritima: hexamer (6 * 30341, MALDI-TOF MS, 6 * 30344, calculated) [Fernandez-Murga 2004]; hexamer (three homodimers are linked to form a ring-like hexamer) [Ramon-Maiques 2006]; hexamer [Yang 2017]
Molecular weight in Thermotoga maritima: 30341 Da (6 * 30341, MALDI-TOF MS, 6 * 30344, calculated) [Fernandez-Murga 2004]; 30344 Da (6 * 30341, MALDI-TOF MS, 6 * 30344, calculated) [Fernandez-Murga 2004]; 180000 Da (gel filtration) [Fernandez-Murga 2004]
Temperature optimum in Thermotoga maritima: 80 °C [Fernandez-Murga 2004]
Thermal stability in Thermotoga maritima: 70 °C (1 h, 100% residual activity) [Fernandez-Murga 2004]; 80 °C (1 h, 80% residual activity) [Fernandez-Murga 2004]; 85 °C (1 h, 60% residual activity) [Fernandez-Murga 2004]
Crystal structure in Thermotoga maritima: in complex with arginine [Ramon-Maiques 2006]
Purification in Thermotoga maritima: recombinant enzyme [Fernandez-Murga 2004]
Names used in Thermotoga maritima: NagK [Fernandez-Murga 2004, Ramon-Maiques 2006, Yang 2017]; acetylglutamate kinase [Ramon-Maiques 2006]; N-acetyl-L-glutamate 5-phosphotransferase [Ramon-Maiques 2006]; N-acetylglutamate kinase [Ramon-Maiques 2006, Yang 2017]; NAGS-K [Ramon-Maiques 2006]

Protein in Saccharomyces cerevisiae: studied in [Abadjieva 2001, Pauwels 2003]; ARG5,6 (Q01217) [de Cima 2012]
Reaction and mechanism in Saccharomyces cerevisiae: ATP + N-acetyl-L-glutamate = ADP + N-acetyl-L-glutamyl 5-phosphate (enzyme has to interact stoichiometrically with acetylglutamate synthase in order to be active) [Abadjieva 2001, Pauwels 2003]
Substrates and products in Saccharomyces cerevisiae: ATP + N-acetyl-L-glutamate -> ADP + N-acetyl-L-glutamate 5-phosphate [Abadjieva 2001, de Cima 2012]
Inhibitors (-) in Saccharomyces cerevisiae: arginine (feedback regulation of enzyme and N-acetylglutamate synthase is mutually interdependent, enzymes form a complex) [Pauwels 2003]; L-arginine [de Cima 2012]
Ki in Saccharomyces cerevisiae: 400 mM for L-arginine (DELTA357-513 (truncated mutant lacking C-terminal 150 amino acids), pH not specified, 37°C) [de Cima 2012]
IC50 in Saccharomyces cerevisiae: 0.44 mM for L-arginine (DELTA357-513 (truncated mutant lacking C-terminal 150 amino acids), pH not specified, 37°C) [de Cima 2012]; 0.97 mM for L-arginine (wild-type, pH not specified, 37°C) [de Cima 2012]
KM in Saccharomyces cerevisiae: 10 mM for N-acetyl-L-glutamate (wild-type, pH not specified, 37°C) [de Cima 2012]; 13.3 mM for N-acetyl-L-glutamate (DELTA357-513 (truncated mutant lacking C-terminal 150 amino acids), pH not specified, 37°C) [de Cima 2012]; 15.3 mM for ATP (wild-type, pH not specified, 37°C) [de Cima 2012]; 20.1 mM for ATP (DELTA357-513 (truncated mutant lacking C-terminal 150 amino acids), pH not specified, 37°C) [de Cima 2012]
kcat in Saccharomyces cerevisiae: 4.9 s-1 for N-acetyl-L-glutamate (wild-type, pH not specified, 37°C) [de Cima 2012]; 7.7 s-1 for ATP (wild-type, pH not specified, 37°C) [de Cima 2012]; 8.4 s-1 for N-acetyl-L-glutamate (DELTA357-513 (truncated mutant lacking C-terminal 150 amino acids), pH not specified, 37°C) [de Cima 2012]; 13 s-1 for ATP (DELTA357-513 (truncated mutant lacking C-terminal 150 amino acids), pH not specified, 37°C) [de Cima 2012]
Variants in Saccharomyces cerevisiae: DELTA357-513 (truncated mutant lacking C-terminal 150 amino acids (spanning residues 38-356), belonging to the DUF619 domain family, shows that is it stabilizes yNAGK, slows catalysis and modulates feed-back inhibition by arginine. Truncated yNAGK shows doubled kcat compared to wild-type, Km is almost not affected. IC50 (L-arginine) is lowered compared to wild-type. Truncated mutand shows lower thermal stability compared to wild-type) [de Cima 2012]
Subunits in Saccharomyces cerevisiae: x * 52000, SDS-PAGE [Abadjieva 2001]; tetramer [de Cima 2012]
Molecular weight in Saccharomyces cerevisiae: 52000 Da (x * 52000, SDS-PAGE) [Abadjieva 2001]
Temperature optimum in Saccharomyces cerevisiae: 37 °C (assay at) [de Cima 2012]
Crystal structure in Saccharomyces cerevisiae: crystal structures of both the DUF619 domain-lacking yNAGK, ligand-free as well as complexed with acetylglutamate or acetylglutamate and arginine, and of complete mature yNAGK are determined. yNAGK has as central structure a flat tetramer formed by two dimers of amino acid kinase domains [de Cima 2012]
Cloning in Saccharomyces cerevisiae: expressed in Escherichia coli as a His-tagged fusion protein [de Cima 2012]
Purification in Saccharomyces cerevisiae: using Ni-NTA chromatography [de Cima 2012]
Names used in Saccharomyces cerevisiae: yNAGK [de Cima 2012]

Protein in Pisum sativum: studied in [McKay 1981]
Reaction and mechanism in Pisum sativum: ATP + N-acetyl-L-glutamate = ADP + N-acetyl-L-glutamyl 5-phosphate (random bi-bi mechanism) [McKay 1981]
Substrates and products in Pisum sativum: ATP + N-acetyl-L-glutamate -> ADP + N-acetyl-L-glutamyl 5-phosphate [McKay 1981]
KM in Pisum sativum: 1.7 mM for ATP (pH 7.5, 30°C) [McKay 1981]; 1.9 mM for N-acetyl-L-glutamate (two Km-values: 1.9 and 6.2, pH 7.5, 30°C) [McKay 1981]; 6.2 mM for N-acetyl-L-glutamate (2 Km-values: 1.9 and 6.2, pH 7.5, 30°C) [McKay 1981]
Source tissue in Pisum sativum: cotyledon [McKay 1981]
Subunits in Pisum sativum: dimer or tetramer, 1 or 2 * 43000 + 1 or 2 * 53000, SDS-PAGE [McKay 1981]
Molecular weight in Pisum sativum: 43000 Da (dimer or tetramer, 1 or 2 * 43000 + 1 or 2 * 53000, SDS-PAGE) [McKay 1981]; 53000 Da (dimer or tetramer, 1 or 2 * 43000 + 1 or 2 * 53000, SDS-PAGE) [McKay 1981]; 93000 Da (gel filtration) [McKay 1981]; 190000 Da (gel filtration in presence of N-acetylglutamate) [McKay 1981]

Protein in Zea mays: LOC100283064 (A0A1D6E3W6) (cultivar Nongda 108) [Liu 2018]
Natural substrates and products in Zea mays: ATP + N-acetyl-L-glutamate -> ADP + N-acetyl-L-glutamyl 5-phosphate [Liu 2018]
Function in Zea mays: physiological function (the enzyme plays a vital role in enhancing drought tolerance by likely affecting the arginine and nitric oxide accumulation. The enzyme is involved in different strategies in response to drought stress. The ectopic expression of the maize enzyme in tobacco results in higher tolerance to drought compared to plants transformed with empty vector. Enzyme overexpression can enhance the activities of antioxidant defense enzymes, and decrease malondialdehyde content and leakage of electrolyte in tobacco under drought stress. Moreover, the transgenic tobacco accumulate more arginine and nitric oxide than control plants under drought stress) [Liu 2018]
Expression in Zea mays: up-regulated (the enzyme expression is significantly induced by PEG 6000 (10% (w/v)), NaCl (100 mM), abscisic acid (0.1 mM), brassinosteroid (50 nM) and H2O2 (10 mM)) [Liu 2018]
Source tissue in Zea mays: flower [Liu 2018]; leaf (highest expression) [Liu 2018]; root [Liu 2018]; stem [Liu 2018]
Cloning in Zea mays: expressed in Nicotiana tabacum [Liu 2018]
Names used in Zea mays: GRMZM2G132777 [Liu 2018]; N-acetylglutamate kinase [Liu 2018]; NagK [Liu 2018]

Protein in Saccharolobus solfataricus: studied in [Van de Casteele 1990]
Substrates and products in Saccharolobus solfataricus: ATP + N-acetyl-L-glutamate -> ADP + N-acetyl-L-glutamyl 5-phosphate [Van de Casteele 1990]
Specific activity in Saccharolobus solfataricus: 0.0008 µmol/min/mg (pH 8.0, 70°C, activity in cell culture in growth medium with 0.2% yeast extract) [Van de Casteele 1990]; 0.003 µmol/min/mg (pH 8.0, 70°C, activity in cell culture in minimal growth medium with 20 mM glucose and 5 mM NH4+) [Van de Casteele 1990]
Function in Saccharolobus solfataricus: metabolism (Sulfolobus solfataricus lacks ornithine acetyltransferase and thus forms N-acetylglutamate exclusively via the energetically less favourable reaction catalysed by N-acetylglutamate synthase, investing 1 mol of acetyl CoA per mol of N-acetyl intermediate synthesized) [Van de Casteele 1990]
Expression in Saccharolobus solfataricus: threefold repression of enzyme formation by arginine [Van de Casteele 1990]
pH optimum in Saccharolobus solfataricus: 8 (assay at) [Van de Casteele 1990]
Temperature optimum in Saccharolobus solfataricus: 70 °C (assay at) [Van de Casteele 1990]
Names used in Saccharolobus solfataricus: N-acetyl-glutamate 5-phosphotransferase [Van de Casteele 1990]

Protein in Oryza sativa: studied in [Sugiyama 2004]
Localisation in Oryza sativa: chloroplast [Sugiyama 2004]
Source tissue in Oryza sativa: leaf (sheath and blade, coordinate expression of enzyme and PII-like protein GlnB during the life span) [Sugiyama 2004]; root [Sugiyama 2004]; spikelet [Sugiyama 2004]
Subunits in Oryza sativa: possible interaction of enzyme with PII signal proteins in vivo [Sugiyama 2004]
Names used in Oryza sativa: NAGK1 [Sugiyama 2004]

Protein in Streptococcus mutans: studied in [Wu 2008]
Subunits in Streptococcus mutans: monomer [Wu 2008]
Crystal structure in Streptococcus mutans: hanging-drop vapor diffusion method [Wu 2008]
Cloning in Streptococcus mutans: expression in Escherichia coli [Wu 2008]
Names used in Streptococcus mutans: N-acetylglutamate kinase [Wu 2008]; NagK [Wu 2008]

Protein in Neurospora crassa: studied in [Wolf 1980]
Inhibitors (-) in Neurospora crassa: arginine (feedback inhibition is markedly dependent on pH, above pH 9 no inhibition) [Wolf 1980]
Specific activity in Neurospora crassa: 7.21 µmol/min/mg [Wolf 1980]
Localisation in Neurospora crassa: mitochondrion [Wolf 1980]
Temperature optimum in Neurospora crassa: 30 °C (assay at) [Wolf 1980]

Protein in Escherichia coli W2D / ATCC 25542: derepressed mutant [Vogel 1970]
Natural substrates and products in Escherichia coli W2D / ATCC 25542: ATP + N-acetyl-L-glutamate -> ADP + N-acetyl-L-glutamate 5-phosphate [Vogel 1970]
Substrates and products in Escherichia coli W2D / ATCC 25542: not: GTP [Vogel 1970]; not: N-benzoyl-L-glutamate, L-glutamate, D-glutamate [Vogel 1970]

Protein in Corynebacterium crenatum SYPA5-5: argB (Q6R6P5) (gene argB) [Zhao 2016a]; studied in [Zhao 2016b]
Natural substrates and products in Corynebacterium crenatum SYPA5-5: ATP + N-acetyl-L-glutamate <=> ADP + N-acetyl-L-glutamyl 5-phosphate [Zhao 2016a]; ATP + N-acetyl-L-glutamate -> ADP + N-acetyl-L-glutamyl 5-phosphate [Zhao 2016b]

Protein in Xanthomonas campestris 8004: A0A0H2X8L7 (pv. campestris) [Zhao 2013]
Natural substrates and products in Xanthomonas campestris 8004: ATP + N-acetyl-L-glutamate <=> ADP + N-acetyl-L-glutamyl 5-phosphate [Zhao 2013]
Substrates and products in Xanthomonas campestris 8004: residues Lys364, Arg394 and Asn399 in xcNAGS/K are involved in binding of L-glutamate [Zhao 2013]

Protein in Escherichia coli Wc2: studied in [Baich 1962]
Substrates and products in Escherichia coli Wc2: ATP + N-acetyl-L-glutamate -> ADP + N-acetyl-L-glutamate 5-phosphate [Baich 1962]

Protein in Maricaulis maris MCS10: Mmar10_0365 (Q0ASS9) [Zhao 2013]
Natural substrates and products in Maricaulis maris MCS10: ATP + N-acetyl-L-glutamate <=> ADP + N-acetyl-L-glutamyl 5-phosphate [Zhao 2013]

Protein in Corynebacterium glutamicum ATCC 13032: argB (Q59281) [Yang 2017]
Natural substrates and products in Corynebacterium glutamicum ATCC 13032: ATP + N-acetyl-L-glutamate -> ADP + N-acetyl-L-glutamyl 5-phosphate [Yang 2017]

Protein in Saccharolobus solfataricus P1: studied in [Van de Casteele 1990]

References:
[Baich 1962] Baich, A.; Vogel, H.J. N-acetyl-gamma-glutamokinase and N-acetylglutamic gamma-semialdehyde dehydrogenase: Repressible enzymes of arginine synthesis in Escherichia coli (1962), Biochem. Biophys. Res. Commun., 7, 491-496.
[Abadjieva 2001] Abadjieva, A.; Pauwels, K.; Hilven, P.; Crabeel, M. A new yeast metabolon involving at least the two first enzymes of arginine biosynthesis. Acetylglutamate synthase activity requires complex formation with acetylglutamate kinase (2001), J. Biol. Chem., 276, 42869-42880.
[Pauwels 2003] Pauwels, K.; Abadjieva, A.; Hilven, P.; Stankiewicz, A.; Crabeel, M. The N-acetylglutamate synthase/N-acetylglutamate kinase metabolon of Saccharomyces cerevisiae allows co-ordinated feedback regulation of the first two steps in arginine biosynthesis (2003), Eur. J. Biochem., 270, 1014-1024.
[Vogel 1970] Vogel, H.J.; McLellan, W.L. N-Acetyl-gamma-glutamokinase (Escherichia coli) (1970), Methods Enzymol., 17A, 251-255.
[Wolf 1980] Wolf, E.C.; Weiss, R.L. Acetylglutamate kinase. A mitochondrial feedback-sensitive enzyme of arginine biosynthesis in Neurospora crassa (1980), J. Biol. Chem., 255, 9189-9195.
[McKay 1981] McKay, G.; Shargool, P.D. Purification and characterization of N-acetylglutamate 5-phosphotransferase from pea (Pisum sativum) cotyledons (1981), Biochem. J., 195, 71-81.
[Fernandez-Murga 2004] Fernandez-Murga, M.L.; Gil-Ortiz, F.; Llacer, J.L.; Rubio, V. Arginine biosynthesis in Thermotoga maritima: characterization of the arginine-sensitive N-acetyl-L-glutamate kinase (2004), J. Bacteriol., 186, 6142-6149.
[Sugiyama 2004] Sugiyama, K.; Hayakawa, T.; Kudo, T.; Ito, T.; Yamaya, T. Interaction of N-acetylglutamate kinase with a PII-like protein in rice (2004), Plant Cell Physiol., 45, 1768-1778.
[Ramon-Maiques 2006] Ramon-Maiques, S.; Fernandez-Murga, M.L.; Gil-Ortiz, F.; Vagin, A.; Fita, I.; Rubio, V. Structural bases of feed-back control of arginine biosynthesis, revealed by the structures of two hexameric N-acetylglutamate kinases, from Thermotoga maritima and Pseudomonas aeruginosa (2006), J. Mol. Biol., 356, 695-713.
[Wu 2008] Wu, C.W.; Li, L.F.; Liu, X.; Gao, X.Z.; Lei, J.; Su, X.D.; Zhao, X.; Liang, Y.H. Protein preparation, crystallization and preliminary X-ray crystallographic analysis of N-acetylglutamate kinase from Streptococcus mutans (2008), Protein Pept. Lett., 15, 541-543.
[de Cima 2012] de Cima, S.; Gil-Ortiz, F.; Crabeel, M.; Fita, I.; Rubio, V. Insight on an arginine synthesis metabolon from the tetrameric structure of yeast acetylglutamate kinase (2012), PLoS ONE, 7, e34734.
[Van de Casteele 1990] Van de Casteele, M.; Demarez, M.; Legrain, C.; Glansdorff, N.; Pierard, A. Pathways of arginine biosynthesis in extreme thermophilic archaeo- and eubacteria (1990), J. Gen. Microbiol., 136, 1177-1183.
[Zhao 2013] Zhao, G.; Haskins, N.; Jin, Z.; M Allewell, N.; Tuchman, M.; Shi, D. Structure of N-acetyl-L-glutamate synthase/kinase from Maricaulis maris with the allosteric inhibitor L-arginine bound (2013), Biochem. Biophys. Res. Commun., 437, 585-590.
[Zhao 2016a] Zhao, Q.; Luo, Y.; Dou, W.; Zhang, X.; Zhang, X.; Zhang, W.; Xu, M.; Geng, Y.; Rao, Z.; Xu, Z. Controlling the transcription levels of argGH redistributed L-arginine metabolic flux in N-acetylglutamate kinase and ArgR-deregulated Corynebacterium crenatum (2016), J. Ind. Microbiol. Biotechnol., 43, 55-66.
[Yang 2017] Yang, X. Conformational dynamics play important roles upon the function of N-acetylglutamate kinase (2017), Appl. Microbiol. Biotechnol., 101, 3485-3492 .
[Liu 2018] Liu, W.; Xiang, Y.; Zhang, X.; Han, G.; Sun, X.; Sheng, Y.; Yan, J.; Scheller, H.V.; Zhang, A. Over-expression of a maize N-acetylglutamate kinase gene (ZmNAGK) improves drought tolerance in tobacco (2018), Front. Plant Sci., 9, 1902 .
[Zhao 2016b] Zhao, Q.; Luo, Y.; Dou, W.; Zhang, X.; Zhang, X.; Zhang, W.; Xu, M.; Geng, Y.; Rao, Z.; Xu, Z. Controlling the transcription levels of argGH redistributed L-arginine metabolic flux in N-acetylglutamate kinase and ArgR-deregulated Corynebacterium crenatum (2016), J. Ind. Microbiol. Biotechnol., 43, 55-66 .